A KEGG ortholog group

Pathways:
  Neuroactive ligand-receptor interaction (map04080)
  Apelin signaling pathway (map04371)

Functional classification:
  KEGG Orthology (KO) > Brite Hierarchies > Protein families: signaling and cellular processes > G protein-coupled receptors
  G protein-coupled receptors > Rhodopsin family > Peptide > Apelin

This ortholog is apelin receptor.
KEGG ortholog K04174
Symbol: APLNR

Genes in model organisms:
  Homo sapiens (human): APLNR
  Mus musculus (house mouse): Aplnr
  Rattus norvegicus (rat): Aplnr
  Danio rerio (zebrafish): aplnra, aplnrb, aplnr2

Cross-references:
  TC: 9.A.14.13.10

References:
  O'Dowd BF et al. A human gene that shows identity with the gene encoding the angiotensin receptor is located on chromosome 11. Gene 136:355-60 (1993) PMID:8294032
